1-Triacontanol (cpd05304) in ModelSEED biochemistry

formula C30H62O, charge 0, mass 438.0; SMILES CCCCCCCCCCCCCCCCCCCCCCCCCCCCCCO; InChIKey REZQBEBOWJAQKS-UHFFFAOYSA-N

Synonyms: Myricyl alcohol; Triacontan-1-ol; melissyl alcohol; myricyl alcohol; n-triacontanol; triacontan-1-ol; triacontanyl alcohol

KEGG C08392; MetaCyc CPD-7877

Formed in:
- n-triacontane => 1-Triacontanol (rxn37838)
Consumed in:
- NADP + 1-Triacontanol <=> NADPH + H+ + triacontanal (rxn36141, EC 1.1.1.71)
- NAD + 1-Triacontanol <=> NADH + H+ + triacontanal (rxn36142, EC 1.1.1.71)
- NADP + 1-Triacontanol <=> NADPH + 5 H+ + 21,24-triacontadienal (rxn36143, EC 1.1.1.71)
- NAD + 1-Triacontanol <=> NADH + 5 H+ + 21,24-triacontadienal (rxn36144, EC 1.1.1.71)
- NADP + 1-Triacontanol <=> NADPH + 3 H+ + 5-triacontenal (rxn36145, EC 1.1.1.71)
- NAD + 1-Triacontanol <=> NADH + 3 H+ + 5-triacontenal (rxn36146, EC 1.1.1.71)
- NADP + 1-Triacontanol <=> NADPH + 3 H+ + 16-triacontenal (rxn36147, EC 1.1.1.71)
- NAD + 1-Triacontanol <=> NADH + 3 H+ + 16-triacontenal (rxn36148, EC 1.1.1.71)
- O2 + 1-Triacontanol => H2O2 + triacontanal (rxn37775)